Pathway figure: Crosstalk between hedgehog signaling, Wnt/Beta-catenin signaling, notch signaling, and phosphoinositide 3 (PI3)-kinase/Akt pathway and targeting by norcantharidin (NCTD)
Paper: Norcantharidin, Derivative of Cantharidin, for Cancer Stem Cells. Chen-Hsi Hsieh, et al. Evid Based Complement Alternat Med. 2013;2013:838651. PMC3773992, F2
Possible Homo sapiens genes, matched automatically to the figure's text: SMO, PTCH1, PGP, LRP6, LRP5, APC, SUFU, DKK1, DKK3, JAG2

Caption: Model of crosstalk between hedgehog signaling, Wnt/β-catenin signaling, notch signaling, and phosphoinositide 3 (PI3)-kinase/Akt pathway and targeting by norcantharidin (NCTD). β-cat: β-catenin; BCRP: breast cancer resistance protein; Fu: fused; HSPG: Gli: glioma-associated oncogene family zinc finger; GSK-3: glycogen synthase kinase 3; Heparin-sulfated forms of proteoglycans; NICD: intracellular domain of Notch; JAG: Protein jagged; LRP: Low-density lipoprotein receptor-related protein; MDR: multidrug resistance; MRPs: multidrug resistance proteins; NCTD: norcantharidin; P-gp: P-glycoprotein; PI3K: phosphoinositide 3-kinase; PKA: protein kinase A; Ptch: patched; SFRPs: secreted frizzled receptor proteins; Shh: sonic hedgehog; Smo: smoothened; Sufu: suppressor of fu.
